AM 251
Sus scrofa, Comparative Toxicogenomics Database, MeSH C103505

Effects on cell and tissue processes:
- AM 251 results in decreased cytochrome-c oxidase activity, in Brain, Mitochondria (PMID 25195527)
- AM 251 results in decreased NADH dehydrogenase (ubiquinone) activity, in Brain, Mitochondria (PMID 25195527)
- Dronabinol promotes the reaction [AM 251 results in decreased NADH dehydrogenase (ubiquinone) activity], in Brain, Mitochondria (PMID 25195527)
- AM 251 results in decreased succinate dehydrogenase (ubiquinone) activity, in Brain, Mitochondria (PMID 25195527)
- Dronabinol promotes the reaction [AM 251 results in decreased succinate dehydrogenase (ubiquinone) activity], in Brain, Mitochondria (PMID 25195527)
